# Clonitazene (INN)
KEGG drug D12668

Properties:
* Formula: C20H23ClN4O2
* Exact mass: 386.1510
* Mol weight: 386.87

Efficacy:
* Analgesic (narcotic), Opioid receptor agonist

Targets:
* OPRM1

Pathways of the targets:
* Neuroactive ligand-receptor interaction (hsa04080)
* Morphine addiction (hsa05032)

Class:
* Neuropsychiatric agent
* DG01564  Opioid receptor agonist
* DG01563  mu-Opioid receptor agonist
* Analgesic
* DG01984  Opioid analgesics

Classification:
* Drug groups > Neuropsychiatric agent > DG01564  Opioid receptor agonist > DG01563  mu-Opioid receptor agonist
* Drug groups > Analgesic > DG01984  Opioid analgesics
* Target-based classification of drugs > G Protein-coupled receptors > Rhodopsin family > Opioid > OPRM1
* Narcotics and psychotropics in Japan [br08308.html] > Narcotics by Control Act Article 2 Table 1 (76 substances)

Comment:
* Benzimidazole derivative

Cross-references:
* CAS: 3861-76-5
* PubChem: 497621081
